Glutathione metabolism (PW002395)

Organism: Saccharomyces cerevisiae S288C
Source: YMDB

Reactions of these enzymes among the pathway's metabolites:
1. L-Glutamic acid + L-Cysteine + Adenosine triphosphate => ADP + phosphate + hydron + Gamma-Glutamylcysteine; enzyme: Glutamate--cysteine ligase (GSH1)
2. Adenosine triphosphate + Glycine + Gamma-Glutamylcysteine => phosphate + Glutathione + hydron + ADP; enzyme: Glutathione synthetase (GSH2)
3. Glutathione + L-Cysteine => L-cysteinylglycine + Gamma-Glutamylcysteine; enzyme: Gamma-glutamyltransferase (ECM38)
4. L-cysteinylglycine + water => Glycine + L-Cysteine; enzyme: Cys-Gly metallodipeptidase DUG1 (DUG1)

Proteins:
Glutathione peroxidase 2 (GPX2, YBR244W, P38143); Glutathione synthetase (GSH2, YOL049W, Q08220); Isocitrate dehydrogenase [NADP] (IDP3, YNL009W, P53982); Isocitrate dehydrogenase [NADP], mitochondrial (IDP1, YDL066W, P21954); Isocitrate dehydrogenase [NADP] cytoplasmic (IDP2, YLR174W, P41939); Glutamate--cysteine ligase (GSH1, YJL101C, P32477); Glutathione reductase (GLR1, YPL091W, P41921); Glutathione peroxidase 1 (GPX1, YKL026C, P36014); Ribonucleoside-diphosphate reductase small chain 1 (RNR2, YJL026W, P09938); Ribonucleoside-diphosphate reductase large chain 1 (RNR1, YER070W, P21524); Spermine synthase (SPE4, YLR146C, Q12455); Spermidine synthase (SPE3, YPR069C, Q12074); Ornithine decarboxylase (SPE1, YKL184W, P08432); Gamma-glutamyltransferase (ECM38, YLR299W, Q05902); Glutathione S-transferase omega-like 2 (ECM4, YKR076W, P36156); Glutathione S-transferase omega-like 3 (GTO3, YMR251W, Q04806); Glutathione S-transferase 2 (GTT2, YLL060C, Q12390); Glutathione S-transferase omega-like 1 (GTO1, YGR154C, P48239); Peroxiredoxin HYR1 (HYR1, YIR037W, P40581); Glutathione S-transferase 1 (GTT1, YIR038C, P40582); 6-phosphogluconate dehydrogenase, decarboxylating 1 (GND1, YHR183W, P38720); 6-phosphogluconate dehydrogenase, decarboxylating 2 (GND2, YGR256W, P53319); Ribonucleoside-diphosphate reductase small chain 2 (RNR4, YGR180C, P49723); Glucose-6-phosphate 1-dehydrogenase (ZWF1, YNL241C, P11412); Ribonucleoside-diphosphate reductase large chain 2 (RNR3, YIL066C, P21672); Cys-Gly metallodipeptidase DUG1 (DUG1, YFR044C, P43616)

Metabolites:
Glycine; L-Cysteine; Oxidized glutathione; Pyroglutamic acid; Adenosine triphosphate; Putrescine; Glutathione; Spermine; Spermidine; Gamma-Glutamylcysteine; L-Glutamic acid; Acetyl-CoA; NADPH; NADP; L-cysteinylglycine; L-gamma-Glutamyl-L-alanine; glutathione disulfide; hydron; water; phosphate; ADP